Hepatitis C and Innate Immunity – Recent Advances
Hepatitis C and Innate Immunity – Recent Advances. Gyongyi Szabo, et al. Clin Liver Dis. ;12(3):675-x. PMC2593077, Figure 2

Following stimulation with single stranded (ss) RNA, TLR7/8 recruit MyD88, IRAKs and TRAF6 to activate 2 distinct pathways. When MyD88, IRAKs and TRAF6 recruit Ubc13/TAK, the TAK1 complex then activates the IKK complex, composed of IKKα, IKKβ and IKKγ/NEMO, which catalyzes phosphorylation of IκB proteins and subsequent translocation of NFκB to the nucleus. TAK1 also activates the MAPK pathway, which mediates AP-1 activation. NFκB and AP-1 control the expression of genes encoding inflammatory cytokines. When MyD88, IRAKs and TRAF6 recruit TRAF3, IRAK1 and IKKε into a complex, IRF7 is directly phosphorylated by IRAK1 IKKε , and then translocated to the nucleus to induce expression of IFNα and IFN-inducible genes. Upon interaction with double stranded (ds) RNA, TLR3 recruited TRIF and interacts with TBK1 and IKKε, or activates the PI3K/Akt complex, which both mediate phosphorylation of IRF3. The phosphorylated IRF3 dimerizes and is translocated to the nucleus to induce expression of IFNβ and IFN-inducible genes, including IP-10. TRIF also interacts with TRAF6 and RIP1, which mediate NFκB activation. TLR3 and TLR7/8 are located in endosomes, all signaling events occur in the cytoplasm, while activated transcription factors IRF3, IRF7, NFκB and AP-1 act on the genes within the nucleus. The cellular compartments are not scaled.

Possible Homo sapiens genes, matched automatically to the figure's text: TLR3, TLR8, TLR7, TRAF6, IRAK4, TRAF3, IRAK1, TBK1, IRF3, IRF7, CD14
